L-arginine degradation via ADI pathway in Salmonella typhi

Class: Amino-acid degradation

Sub-pathway: carbamoyl phosphate from L-arginine
Step 1 of 2: Arginine deiminase, gene arcA (STY4805), UniProt Q8Z125, EC 3.5.3.6
  L-arginine + H2O = L-citrulline + NH4(+) [RHEA:19597]
  Location: Cytoplasm
  Evidence for the pathway: by sequence model
Step 2 of 2: Ornithine carbamoyltransferase, catabolic, gene arcB (STY4803), UniProt Q8Z127, EC 2.1.3.3
  carbamoyl phosphate + L-ornithine = L-citrulline + phosphate + H(+) [RHEA:19513]
  Location: Cytoplasm
